MNXR152143: Thiamine monophosphate transport in via anion antiport

Reaction: PMF [side 1] + thiamine phosphate [side 1] + H2O [side 2] = PMF [side 2] + thiamine phosphate [side 2] + H2O [side 1]
Mass and charge balanced. Transport between compartments.
Compounds:
- PMF (MNXM01; mnx:PMF), H, charge 1, SMILES [H+]
- thiamine phosphate (MNXM662; chebi:37575), C12H16N4O4PS, charge -1, SMILES CC1=NC(N)=C(C[N+]2=CSC(CCOP(=O)([O-])[O-])=C2C)C=N1
- H2O (WATER; mnx:WATER), H2O, charge 0, SMILES [H]O[H]

The same reaction in each source database:
- BiGG THMMPt4 (Thiamine monophosphate transport in via anion antiport): Thiamin monophosphate [cytosol] + Hydroxide ion HO [extracellular] = Hydroxide ion HO [cytosol] + Thiamin monophosphate [extracellular]
- BiGG THMMPtm (Thiamine monophosphate transport, mitochondrial): Hydroxide ion HO [cytosol] + Thiamin monophosphate [mitochondrion] = Thiamin monophosphate [cytosol] + Hydroxide ion HO [mitochondrion]
